Reaction: a thymidine dimer in DNA (MNXM1090902) = a thymidine(6-4)thymidine in DNA (MNXM1091203)
Not balanced or not checked.
Compounds:
- a thymidine dimer in DNA (MNXM1090902; rheaG:14449)
- a thymidine(6-4)thymidine in DNA (MNXM1091203; rheaG:16050)

The same reaction in each source database:
- Rhea: a thymidine(6-4)thymidine in DNA = a thymidine dimer in DNA

Names: (6-4)DNA photolyase
EC numbers: 4.1.99.13 ((6-4)DNA photolyase)
Source identifiers: Rhea 62232
MetaNetX MNXR171781
